‘double-hit’ model of hepatocellular carcinoma progression
Association of LDLR and SCARB1 gene polymorphisms with hepatocellular carcinoma: a case-control study proposing a ‘double-hit’ model. Zuhal Altintas, et al. Lipids Health Dis. 2026;25(NA). PMC13188632, F4

Schematic representation of the ‘double-hit’ model of hepatocellular carcinoma progression. A Molecular mechanism of the first hit: Genetic variations in LDLR (rs5925 and rs688) and SCARB1 lead to impaired receptor function, resulting in intracellular lipid accumulation, oxidative stress, and the activation of prooncogenic pathways, such as the MEK/ERK pathway. B Synergistic interaction (second hit): Preexisting chronic viral hepatitis (HBV or HCV)-induced inflammation acts as the second hit. This synergy with genetic metabolic dysfunction leads to advanced fibrosis and accelerates its transition to HCC development, which is manifested by elevated serum LDL-C levels and hepatic enzyme (ALT and AST) leakage

Possible Homo sapiens genes, matched automatically to the figure's text: IMPACT, GOT1, SLC17A5, GPT, HYCC1, LDLR, MAP2K7, MAP2K1, MAP2K2, EPHB2, MAPK1, MAPK3, COG2
